MNXR163471: reaction in the MetaNetX namespace

Reaction: (10bR,4aS)-noroxomaritidine = Maritinamine
Not balanced or not checked.

The same reaction in each source database:
- KEGG R11758: (4aS,10bR)-Noroxomaritidine <=> Maritinamine
